# Dapiprazole (INN)
KEGG drug D07775

Properties
* Formula: C19H27N5
* Exact mass: 325.2266
* Mol weight: 325.45

Efficacy
* Antiglaucoma, Neuroleptic, alpha-Adrenergic receptor antagonist

Targets
* ADRA1

Pathways of the targets
* Neuroactive ligand-receptor interaction (hsa04080)
* Vascular smooth muscle contraction (hsa04270)

Class
* Ophthalmic agent
* DG03201  Intraocular pressure lowering agent

Classification
* Anatomical Therapeutic Chemical (ATC) classification > S SENSORY ORGANS > S01 OPHTHALMOLOGICALS > S01E ANTIGLAUCOMA PREPARATIONS AND MIOTICS > S01EX Other antiglaucoma preparations > S01EX02 Dapiprazole
* Drug groups > Ophthalmic agent > DG03201  Intraocular pressure lowering agent > DG01140  Dapiprazole
* Target-based classification of drugs > G Protein-coupled receptors > Rhodopsin family > Adrenaline > ADRA1

Comment
* ATC code: S01EX02
* Chemical structure group: DG01140

Cross-references
* CAS: 72822-12-9
* PubChem: 96024473
* ChEBI: 51066
* LigandBox: D07775
* NIKKAJI: J111.116G
